A microbial biotransformation rule
Aerobic Likelihood: Likely
EAWAG-BBD Reaction(s):
- 3,5-Dichloro-3-methyl-cis,cis-muconate (C\C(C([O-])=O)=C(/Cl)\C=C(\Cl)C([O-])=O) + H+ => 3,5-Dichloro-2-methylmuconolactone (CC1=C(Cl)C(OC1=O)C(Cl)C([O-])=O); catalysed by chloromuconate cycloisomerase (EC 5.5.1.7); reference: Pollmann K, Kaschabek S, Wray V, Reineke W, Pieper DH. J Bacteriol (2002) 184(19): 5261-74.
- 3-Fluoro-cis,cis-muconate ([O-]C(=O)\C=C/C(/F)=C\C([O-])=O) + H+ => 4-Fluoromuconolactone ([O-]C(=O)CC1(F)OC(=O)C=C1); catalysed by muconate cycloisomerase (EC 5.5.1.1); reference: Schlomann M, Fischer P, Schmidt E, Knackmuss HJ. J Bacteriol (1990) 172(9): 5119-29.
- 3-Methyl-cis,cis-hexadienedioate (C\C(\C=C/C([O-])=O)=C\C([O-])=O) => 4-Methylmuconolactone (CC1(CC([O-])=O)OC(=O)C=C1); catalysed by muconate cycloisomerase (EC 5.5.1.1); reference: Helin S, Kahn PC, Guha BL, Mallows DG, Goldman A. J Mol Biol (1995) 254(5): 918-41.
Comments:
This rule is part of the intradiol ring cleavage super rule.
Similarities:
bt0181: 2-Halo-cis,cis-muconate --> trans-Dienelactone derivative
bt0206: 3-Halo-cis,cis-muconate derivative --> cis-4-Carboxymethylenebut-2-en-4-olide derivative

Rule bt0098: cis,cis-Hexadienedioate -> Muconolactone derivative.